Impaired ovulation leads to Decrease of egg production and cummulative fecundity
Key event relationship 1990, AOP-Wiki
Upstream event: Impaired ovulation
Downstream event: Decrease of egg production and cummulative fecundity

Part of:
- Luteinizing hormone receptor antagonism leading to reproductive dysfunction (AOP 309)